spheroidene monooxygenase
Rhea reaction RHEA:33035

Enzyme classification: EC 1.14.15.9, spheroidene monooxygenase
Equation: 2-oxospirilloxanthin + 4 reduced [2Fe-2S]-[ferredoxin] + 2 O2 + 4 H(+) = 2,2'-dioxospirilloxanthin + 4 oxidized [2Fe-2S]-[ferredoxin] + 3 H2O
Left side:
- 2-oxospirilloxanthin: CHEBI:64792; formula C42H58O3, charge 0; SMILES COC(C)(C)C/C=C/C(C)=C/C=C/C(C)=C/C=C/C(C)=C/C=C/C=C(C)/C=C/C=C(C)/C=C/C=C(C)/C=C/C(=O)C(C)(C)OC
- 4 x reduced [2Fe-2S]-[ferredoxin]: GENERIC:10001; reactive part [2Fe-2S](1+) (CHEBI:33738)
- 4 x H(+) [hydron]: CHEBI:15378; formula H, charge 1; SMILES [H+]
- 2 x O2 [dioxygen]: CHEBI:15379; formula O2, charge 0; SMILES O=O
Right side:
- 2,2'-dioxospirilloxanthin: CHEBI:64793; formula C42H56O4, charge 0; SMILES COC(C)(C)C(=O)/C=C/C(C)=C/C=C/C(C)=C/C=C/C(C)=C/C=C/C=C(C)/C=C/C=C(C)/C=C/C=C(C)/C=C/C(=O)C(C)(C)OC
- 4 x oxidized [2Fe-2S]-[ferredoxin]: GENERIC:10000; reactive part [2Fe-2S](2+) (CHEBI:33737)
- 3 x H2O [water]: CHEBI:15377; formula H2O, charge 0; SMILES O
Reaction SMILES (left to right): COC(C)(C)C/C=C/C(C)=C/C=C/C(C)=C/C=C/C(C)=C/C=C/C=C(C)/C=C/C=C(C)/C=C/C=C(C)/C=C/C(=O)C(C)(C)OC.S1[Fe]S[Fe+]1.S1[Fe]S[Fe+]1.S1[Fe]S[Fe+]1.S1[Fe]S[Fe+]1.O=O.O=O.[H+].[H+].[H+].[H+]>>COC(C)(C)C(=O)/C=C/C(C)=C/C=C/C(C)=C/C=C/C(C)=C/C=C/C=C(C)/C=C/C=C(C)/C=C/C=C(C)/C=C/C(=O)C(C)(C)OC.S1[Fe+]S[Fe+]1.S1[Fe+]S[Fe+]1.S1[Fe+]S[Fe+]1.S1[Fe+]S[Fe+]1.[H]O[H].[H]O[H].[H]O[H]
Status: approved, chemically balanced.
Cross-references: MetaCyc RXN-11653; KEGG R07526
Comment: Multi-step reaction: RHEA:49352 and RHEA:49356 and RHEA:49360.

Enzymes curated in Swiss-Prot (2 proteins, 2 organisms):
- Rhodobacter capsulatus (strain ATCC BAA-309 / NBRC 16581 / SB1003): crtA, Spheroidene monooxygenase (P17055; experimental; PMID:19136077)
- Rubrivivax gelatinosus (Rhodocyclus gelatinosus) (Rhodopseudomonas gelatinosa): crtA, Spheroidene monooxygenase (Q83YH3; physiological direction left-to-right; experimental; PMID:19136077)

Literature: PMID:20851979, PMID:19136077
